a ganglioside GA2 + H2O = N-acetyl-beta-D-galactosamine + a beta-D-galactosyl-(1->4)-beta-D-glucosyl-(1<->1)-ceramide
Rhea reaction RHEA:48448

Left side:
- a ganglioside GA2 [N-acetyl-β-D-galactosaminyl-(1→4)-β-D-galactosyl-(1→4)-β-D-glucosyl-(1↔1')-Cer]: CHEBI:90085; formula C24H40N2O18R2, charge 0; SMILES *C(=O)N[C@@H](CO[C@@H]1O[C@H](CO)[C@@H](O[C@@H]2O[C@H](CO)[C@H](O[C@@H]3O[C@H](CO)[C@H](O)[C@H](O)[C@H]3NC(C)=O)[C@H](O)[C@H]2O)[C@H](O)[C@H]1O)[C@@H](*)O
- H2O [water]: CHEBI:15377; formula H2O, charge 0; SMILES O
Right side:
- N-acetyl-beta-D-galactosamine [N-acetyl-β-D-galactosamine]: CHEBI:28497; formula C8H15NO6, charge 0; SMILES CC(=O)N[C@@H]1[C@@H](O)[C@@H](O)[C@@H](CO)O[C@H]1O
- a beta-D-galactosyl-(1->4)-beta-D-glucosyl-(1<->1)-ceramide [β-D-galactosyl-(1→4)-β-D-glucosyl-(1↔1)-ceramide]: CHEBI:79208; formula C16H27NO13R2, charge 0; SMILES *C(=O)N[C@@H](CO[C@@H]1O[C@H](CO)[C@@H](O[C@@H]2O[C@H](CO)[C@H](O)[C@H](O)[C@H]2O)[C@H](O)[C@H]1O)[C@@H](*)O
Reaction SMILES (left to right): *C(=O)N[C@@H](CO[C@@H]1O[C@H](CO)[C@@H](O[C@@H]2O[C@H](CO)[C@H](O[C@@H]3O[C@H](CO)[C@H](O)[C@H](O)[C@H]3NC(C)=O)[C@H](O)[C@H]2O)[C@H](O)[C@H]1O)[C@@H](*)O.[H]O[H]>>CC(=O)N[C@@H]1[C@@H](O)[C@@H](O)[C@@H](CO)O[C@H]1O.*C(=O)N[C@@H](CO[C@@H]1O[C@H](CO)[C@@H](O[C@@H]2O[C@H](CO)[C@H](O)[C@H](O)[C@H]2O)[C@H](O)[C@H]1O)[C@@H](*)O
Status: approved, chemically balanced.
General form of 1 reaction(s):
- a ganglioside GA2 (d18:1(4E)) + H2O = N-acetyl-beta-D-galactosamine + a beta-D-Gal-(1->4)-beta-D-Glc-(1<->1)-Cer(d18:1(4E)) (RHEA:48452)

Literature: PMID:10497228, PMID:9417048
